Candidate Homo sapiens genes, from OCR of the figure and alias matching: OFCC1, RIDA, S100A6

Caption: Mechanisms of PRA synthesis. Metabolic mechanisms capable of contributing to thiamine synthesis (via PRA formation) in the absence of PurF are shown. The reactions that form PRA are denoted i to v. Reactions i, ii, and iii are means to increase R5P, which then allows nonenzymatic formation of PRA when ammonia is in excess, as described in the text. Reactions iv and v are independent of the ammonia concentration. The allosteric inhibition of IlvA by isoleucine is depicted to reflect its importance in the reported work. Abbreviations: PRPP, phosphoribosyl pyrophosphate; PRA, phosphoribosylamine; AIR, aminoimidazole ribotide; TPP, thiamine pyrophosphate; OPP, oxidative pentose phosphate pathway; R5P, ribose-5-phosphate; PR-anthranilate, phosphoribosyl anthranilate; ProFAR, 1-(5-phosphoribosyl)-5-[(5-phosphoribosylamino)methylideneamino]imidazole-4 carboximide.
Paper: An Unexpected Route to an Essential Cofactor: Escherichia coli Relies on Threonine for Thiamine Biosynthesis. Jannell V. Bazurto, et al. mBio. 2016 Jan-Feb;7(1):e01840-15. PMC4725005, F1
Pathway figure: Mechanisms of PRA synthesis
